Phosphatidylethanolamine biosynthesis in Yersinia pestis bv. Antiqua (strain Antiqua)

Class: Phospholipid metabolism

Sub-pathway: phosphatidylethanolamine from CDP-diacylglycerol
Step 2 of 2: Phosphatidylserine decarboxylase proenzyme, gene psd (YPA_3920), UniProt Q1C0Z1, EC 4.1.1.65
  a 1,2-diacyl-sn-glycero-3-phospho-L-serine + H(+) = a 1,2-diacyl-sn-glycero-3-phosphoethanolamine + CO2 [RHEA:20828]
  Cofactors: pyruvate
  Location: Cell membrane; Peripheral membrane protein
  Evidence for the pathway: by sequence model
